Pathway‐driven framework for defining T2D endophenotypes and their integration into AI‐assisted precision medicine
From omics to AI—mapping the pathogenic pathways in type 2 diabetes. Siobhán O'Sullivan, et al. FEBS Lett. 2025 Jul 17;599(22). PMC12643064, F3

Pathway‐driven framework for defining T2D endophenotypes and their integration into AI‐assisted precision medicine. T2D heterogeneity is stratified into molecular‐based distinct clusters driven by dysregulated pathways, which include inflammation, lipid metabolism, mitochondrial dysfunction, and altered glucose homeostasis. The inflammatory endophenotype, characterized by M1 macrophage activation and elevated TNF‐α, IL6, IFNγ, and CRP, contributes to pancreatic β‐cell dysfunction, insulin resistance, and systemic metabolic stress. Gut dysbiosis and endotoxemia further exacerbate inflammatory signaling, creating a feedforward loop of metabolic dysregulation. Aberrant lipid metabolism, leptin resistance, and adiponectin suppression promote insulin resistance and energy imbalance, while mitochondrial inefficiency leads to increased gluconeogenesis, glycogen storage, and ketogenesis. Metabolic stress is compounded by hyperactivation of glycolysis, the TCA cycle, and the ETC, alongside dysregulated MTOR, AMPK, and MAPK pathways, driving oxidative stress and apoptosis of pancreatic islet cells. Multi‐omics integration (genomics, transcriptomics, proteomics, metabolomics, epigenomics, microbiomics) enables deep molecular characterization of these subtypes. Single‐cell sequencing, including spatial transcriptomics, further refines disease stratification by capturing cellular heterogeneity within pancreatic islets. AI‐assisted precision medicine exploits machine learning to identify disease biomarkers, define phenotypic spectra, and predict individualized therapeutic responses based on pathway dysfunctions. This transforms T2D disease management and advances personalized intervention strategies by aligning molecular endophenotypes with targeted treatments
